Organism: Homo sapiens
Source: miRTarBase
Content: experimentally tested microRNA to target interactions; genes are those of the organism named

Weak evidence from HITS-CLIP, PMID 19536157 (10):
TMED9, SLC39A11, MAML1, HOMER2, ZBTB8B, PPIP5K2, TFAP2C, FAM13A, NUDT3, MED23

Weak evidence from HITS-CLIP, PMID 23313552 (4):
ARL2BP, GDPD5, TMEM248, NAP1L4

Weak evidence from HITS-CLIP, PMID 23824327 (13):
FEM1B SLC22A3 KLHL27 ABCC12 SLC38A7 DISC1 ADRA2B C6 TWSG1 FOXI2 DSE PLCXD2 RASSF4

Weak evidence from PAR-CLIP, PMID 20371350 (3):
POLQ, TUBB2A, ZNF45

Weak evidence from PAR-CLIP, PMID 21572407 (9):
- ENTPD1 (ectonucleoside triphosphate diphosphohydrolase 1)
- HIGD1A (HIG1 hypoxia inducible domain family member 1A)
- LIN7C (lin-7 cell polarity scaffold C)
- NPTN (neuroplastin)
- PHLPP2 (PH domain and leucine rich repeat protein phosphatase 2)
- RAF1 (Raf-1 proto-oncogene, serine/threonine kinase)
- RLIM (ring finger protein, LIM domain interacting)
- RPL7L1 (ribosomal protein L7 like 1)
- ZNF367 (zinc finger protein 367)

Weak evidence from PAR-CLIP, PMID 22012620 (3):
ATF3, PPP1R10, MBOAT2

Weak evidence from PAR-CLIP, PMID 22100165 (6):
- CPEB4 (cytoplasmic polyadenylation element binding protein 4)
- CYRIB (CYFIP related Rac1 interactor B)
- FZD6 (frizzled class receptor 6)
- PCBD2 (pterin-4 alpha-carbinolamine dehydratase 2)
- TNFSF15 (TNF superfamily member 15)
- ZNF736 (zinc finger protein 736)

Weak evidence from PAR-CLIP, PMID 22291592 (1):
- CD180 (CD180 molecule)

Weak evidence from PAR-CLIP, PMID 23446348 (8):
- EN2 (engrailed homeobox 2)
- FGF2 (fibroblast growth factor 2)
- CDK6 (cyclin dependent kinase 6)
- PAFAH1B2 (platelet activating factor acetylhydrolase 1b catalytic subunit 2)
- BTBD19 (BTB domain containing 19)
- ZNF417 (zinc finger protein 417)
- CTSB (cathepsin B)
- KLHL15 (kelch like family member 15)

Weak evidence from PAR-CLIP, PMID 23592263 (23):
- HDGF (heparin binding growth factor)
- SHOC2 (SHOC2 leucine rich repeat scaffold protein)
- PEDS1-UBE2V1 (PEDS1-UBE2V1 readthrough)
- PEDS1 (plasmanylethanolamine desaturase 1)
- FIZ1 (FLT3 interacting zinc finger 1)
- UBE2V1 (ubiquitin conjugating enzyme E2 V1)
- CALU (calumenin)
- PDP2 (pyruvate dehydrogenase phosphatase catalytic subunit 2)
- STX6 (syntaxin 6)
- FEM1A (fem-1 homolog A)
- PABPN1 (poly(A) binding protein nuclear 1)
- MTHFD2 (methylenetetrahydrofolate dehydrogenase (NADP+ dependent) 2, methenyltetrahydrofolate cyclohydrolase)
- ZBTB33 (zinc finger and BTB domain containing 33)
- TRAF1 (TNF receptor associated factor 1)
- ZNF641 (zinc finger protein 641)
- BACC1 (BPTF associated chromatin complex component 1)
- TAF1D (TATA-box binding protein associated factor, RNA polymerase I subunit D)
- LAMA4 (laminin subunit alpha 4)
- BCL2L2-PABPN1 (BCL2L2-PABPN1 readthrough)
- RUBCN (rubicon autophagy regulator)
- KCTD15 (potassium channel tetramerization domain containing 15)
- ARL8B (ARF like GTPase 8B)
- PCGF3 (polycomb group ring finger 3)

Weak evidence from PAR-CLIP, PMID 23708386 (1):
HEYL

Weak evidence from PAR-CLIP, PMID 24398324 (1):
TRIM37

Weak evidence from PAR-CLIP, PMID 26701625 (12):
CLEC2D, PRR14L, TNRC18, PDXK, AP3M1, VASP, SLIT3, SLC37A2, PPP6R3, STK10, ELFN2, CDKN1A

Weak evidence from PAR-CLIP, PMID 27292025 (4):
- GSTO1 (glutathione S-transferase omega 1)
- NDUFAF3 (NADH:ubiquinone oxidoreductase complex assembly factor 3)
- MINK1 (misshapen like kinase 1)
- MIEF2 (mitochondrial elongation factor 2)

microRNA: hsa-miR-4291
